Olfr70 (MGI:MGI:1860079)
GO-CAM causal activity model. Organism: Mus musculus.

Annotated activities:
- Or13e8 acts causally upstream of or within G protein-coupled receptor signaling pathway [PMID 10452948]
- Or13e8 acts causally upstream of or within sensory perception of smell [PMID 10452948]
- Or13e8 has olfactory receptor activity [PMID 14611657]
Other statements:
- Or13e8 (located in membrane) [PMID 14611657]
- Or13e8 (located in plasma membrane) [PMID 10452948]